Pathway figure: Schematic diagram illustrate the potential mechanisms of VPA and gemcitabine on pancreatic cancer cells
Paper: Combination chemotherapy of valproic acid (VPA) and gemcitabine regulates STAT3/Bmi1 pathway to differentially potentiate the motility of pancreatic cancer cells. Hehe Li, et al. Cell Biosci. 2019;9:50. PMC6582499, F8
Text mining of the figure suggests these Homo sapiens genes: GEM, STAT3, BMI1

Caption: A schematic diagram illustrate the potential mechanisms of VPA and gemcitabine on pancreatic cancer cells
